# hsa-miR-5096

Organism: Mus musculus
Source: miRTarBase
Content: experimentally tested microRNA to target interactions; genes are those of the organism named

Weak evidence from HITS-CLIP聽, PMID 24038734 (1):
Thbs1
